1-(5-phosphoribosyl)-5-[(5-phosphoribosylamino)methylideneamino] imidazole-4-carboxamide isomerase (HIS6, UniProt P40545)

Organism: Saccharomyces cerevisiae S288C
EC: 5.3.1.16

Function
Catalyzes the isomerization of the aminoaldose moiety of ProFAR to the aminoketose of PRFAR.

Reactions catalysed
PhosphoribosylformiminoAICAR-phosphate => Phosphoribulosylformimino-AICAR-P